Variant: CENPF mutation
KEGG variant 1063v1, Homo sapiens
Type: Loss of function
Gene: CENPF  centromere protein F

Variations:
mutations; OmimVar: 600236

Networks:
Regulation of kinetochore-microtubule interactions (nt06515)

Diseases:
Stromme syndrome (H01814)

References:
Filges I et al. Stromme Syndrome Is a Ciliary Disorder Caused by Mutations in CENPF. Hum Mutat 37:359-63 (2016) doi:10.1002/humu.22960
